Ascorbate Metabolism (SMP0012446, PW013309)

Organism: Arabidopsis thaliana
Category: Metabolite Pathway / Metabolic

Description:
Vitamin C (ascorbate) is a vitamin found in food and used as a dietary supplement.  The vast majority of animals and plants are able to synthesize vitamin C, through a sequence of enzyme-driven steps, which convert monosaccharides to vitamin C. In plants, this is accomplished through the conversion of mannose or galactose to ascorbic acid starting in the cytosol and ending in the mitochondrial matrix .  First, GDP-mannose 3,5-epimerase catalyzes the reversible epimerization of GDP-D-mannose into either GDP-L-gulose or GDP-L-galactose.  It also can reversibly epimerize GDP-L-gulose into GDP-L-galactose and vice versa.  It requires NAD as a cofactor.  Second, GDP-L-galactose phosphorylase catalyzes the conversion of GDP-L-galactose into L-galactose 1-phosphate.  Third, L-galactose 1-phosphate phosphatase catalyzes the conversion of L-galactose 1-phosphate into L-galactose.  It requires magnesium ion as a cofactor.  Fourth, L-galactose dehydrogenase catalyzes the conversion of L-galactose into L-galactono-1,4-lactone.  L-galactono-1,4-lactone must then be imported into the mitochondrial matrix by a predicted innermitochondrial membrane transporter to complete ascorbate synthesis.  L-galactono-1,4-lactone dehydrogenase, localized to the innermitochondrial membrane (coloured dark green in the image), catalyzes two reactions in ascorbate metabolism: the conversion of L-galactono-1,4-lactone into L-ascorbate and the subsequent conversion of L-ascorbate into L-dehydroascorbate. It requires FAD as a cofactor.  Ascorbate can then be converted into monodehydroascorbate radical by the mitochondrial L-ascorbate peroxidase S (this plays a key role in hydrogen peroxide removal).  Monodehydroascorbate reductase 5 then can convert monodehydroascorbate radical back into L-ascorbate.

Reactions and transport:
1. Guanosine diphosphate mannose <=> GDP-L-gulose; catalysed by GDP-mannose 3,5-epimerase (GME); EC 5.1.3.18; in Cytosol
2. GDP-L-gulose <=> GDP-L-galactose; catalysed by GDP-mannose 3,5-epimerase (GME); in Cytosol
3. Phosphate + GDP-L-galactose => Guanosine diphosphate + L-galactose 1-phosphate; catalysed by GDP-L-galactose phosphorylase 1 (VTC2); EC 2.7.7.69; in Cytosol
4. L-galactose 1-phosphate + Water => Phosphate + L-Galactose; catalysed by L-galactose 1-phosphate phosphatase (VTC4); EC 3.1.3.93; in Cytosol
5. NAD + L-Galactose => Hydrogen Ion + L-galactono-1,4-lactone + NADH; catalysed by L-galactose dehydrogenase (AT4G33670); EC 1.1.1.316; in Cytosol
6. Transport: L-galactono-1,4-lactone [Mitochondrial Inner Membrane] => L-galactono-1,4-lactone [Mitochondrial Matrix]; transporter: L-galactono-1,4-lactone transporter (?)
7. 2 Ferricytochrome c + L-galactono-1,4-lactone => 2 Ferrocytochrome c + Ascorbic acid + 2 Hydrogen Ion; catalysed by L-galactono-1,4-lactone dehydrogenase (GLDH); EC 1.3.2.3; in Mitochondrial Matrix
8. 2 Ferricytochrome c + Ascorbic acid => Dehydroascorbic acid + 2 Ferrocytochrome c + 2 Hydrogen Ion; catalysed by L-galactono-1,4-lactone dehydrogenase (GLDH); in Mitochondrial Matrix
9. Hydrogen peroxide + 2 Ascorbic acid => 2 Water + 2 monodehydroascorbate radical; catalysed by L-ascorbate peroxidase S (SAPX); EC 1.11.1.11; in Mitochondrial Matrix
10. 2 monodehydroascorbate radical + NADH + Hydrogen Ion => NAD + 2 Ascorbic acid; catalysed by monodehydroascorbate reductase 5 (MDAR6); EC 1.6.5.4; in Mitochondrial Matrix
11. Guanosine diphosphate mannose <=> GDP-L-galactose; catalysed by GDP-mannose 3,5-epimerase (GME); in Cytosol

Linked pathways:
Amino Sugar and Nucleotide Sugar Metabolism via Guanosine diphosphate mannose; Mannose Metabolism (SMP0012444) via Guanosine diphosphate mannose

Proteins:
L-galactono-1,4-lactone transporter (?, Z0Z000); monodehydroascorbate reductase 5 (MDAR6, P92947); L-galactose dehydrogenase (AT4G33670, O81884); L-galactose 1-phosphate phosphatase (VTC4, Q9M8S8); L-ascorbate peroxidase S (SAPX, Q42592); L-galactono-1,4-lactone dehydrogenase (GLDH, Q9SU56); GDP-L-galactose phosphorylase 1 (VTC2, Q8RWE8); GDP-mannose 3,5-epimerase (GME, Q93VR3); Ferricytochrome c; Ferrocytochrome c

Metabolites:
Ascorbic acid; Dehydroascorbic acid; GDP-L-galactose; GDP-L-gulose; Guanosine diphosphate; Guanosine diphosphate mannose; Hydrogen Ion; Hydrogen peroxide; L-Galactose; L-galactono-1,4-lactone; L-galactose 1-phosphate; NAD; NADH; Phosphate; Water; monodehydroascorbate radical

References:
PMID 12954627, PMID 18463094, PMID 18190525, PMID 11130714, PMID 27862469, PMID 14593172, PMID 17462988, PMID 18516687, PMID 12068090